Gene cluster studied by experiment.
Organism: Escherichia coli
Genome: U00096.3, 4340720-4344790
Loci: melRAB
Evidence: enzyme activity assay, Northern Blot, transport assay
PMID: 9642246

Genes in order:

b4118 (melR), 1-909 (-): transcription factor, HTH_AraC,HTH_AraC,DBD-SUPERFAMILY + 0043644,DBD-SUPERFAMILY + 0035607,DBD-SUPERFAMILY + 0035607
b4119 (melA), 1192-2547 (+): CAZyme, GH4
b4120 (melB), 2650-4071 (+): transporter, TC 2.A.2.1.1

Together, these records describe melibiose degradation locus of Escherichia coli (PUL0111).